# FOXO1 (forkhead box O1) (part 2 of 2)

Organism: Homo sapiens
Source: CollecTRI2
Regulator class: DNA-binding transcription factor
Content: signed links from curated resources and from text mining of abstracts (ExTRI2); counts in brackets are statements of an increase or a decrease

Activated targets, continued:
- TDO2: TFactS; PMID 16492665
- TEK: ExTRI2; PMID 22996814, 17258205
- TFEB: ExTRI2 (3 up, 0 down); PMID 32494657, 27777789
- TGFB1: ExTRI2, CytReg, Pavlidis2021 (18 up, 1 down); PMID 25918228, 25226535, 37678798, 24145170, 27769097, 31849924, 25187373, 37790209 and 3 more
- TGFBR2: ExTRI2; PMID 37156218
- THBS1: ExTRI2 (2 up, 1 down); PMID 23677673, 31601422, 38091840
- TLE4: TFactS; PMID 12351634
- TLR4 (toll like receptor 4): ExTRI2, NTNU Curated (10 up, 6 down); PMID 21045807, 27288017, 32581510, 25115727, 35429042, 31068207, 31849924, 37173696 and 3 more
- TMEFF2: TFactS; PMID 19896444
- TMEM47: TFactS, DoRothEA_A (2 up, 0 down); PMID 12351634
- TMPRSS2: ExTRI2; PMID 37091038
- TNF: ExTRI2, GEREDB, NTNU Curated (6 up, 2 down); PMID 19050291, 19745063, 27288017, 26335173, 31849924, 22389493, 25759027, 35487009
- TNFSF10 (TNF superfamily member 10): ExTRI2, TRRUST, TFactS, CytReg, GEREDB, NTNU Curated, DoRothEA_A (10 up, 1 down); PMID 23630076, 15632117, 12351634, 20200974, 15132996, 31098771, 25952685, 31560810 and 1 more
- TP63 (tumor protein p63): ExTRI2; PMID 27980063
- TRADD: ExTRI2, TFactS (2 up, 0 down); PMID 15632117, 12446787
- TRAF1: TFactS; PMID 15632117
- TRAF2: TFactS; PMID 15632117
- TRAF6: TFactS; PMID 15632117
- TRIM15: ExTRI2; PMID 36670097
- TRIM55 (tripartite motif containing 55): ExTRI2 (2 up, 0 down); PMID 35947892
- TRIM63: ExTRI2, SIGNOR, NTNU Curated, DoRothEA_A (29 up, 1 down); PMID 21798082, 18612045, 35947892, 21094144, 23555761, 20079455, 30110564, 32075913 and 17 more
- TRPC1: ExTRI2; PMID 22474110
- TRPC6: ExTRI2; PMID 26349960
- TRPM7: ExTRI2 (2 up, 0 down); PMID 37841640
- TSPAN7: TFactS; PMID 19896444
- TUSC7: ExTRI2; PMID 33724400
- TXNIP: ExTRI2, TRRUST, TFactS, GEREDB, NTNU Curated, DoRothEA_A (14 up, 16 down); PMID 23803610, 18301748, 19690465, 24112473, 30962862, 33748706, 35453780, 26147751 and 7 more
- UBR2: ExTRI2; PMID 25539728
- UCK2: ExTRI2; PMID 32640834
- UCP1: ExTRI2, GEREDB, NTNU Curated (5 up, 6 down); PMID 18162510, 27777789, 30677742, 34895148, 33637697, 35014608, 28224045, 38010450 and 2 more
- UCP2 (uncoupling protein 2): ExTRI2 (2 up, 0 down); PMID 32156173, 27777789
- UCP3: ExTRI2 (2 up, 0 down); PMID 27777789
- VCAM1: ExTRI2, NTNU Curated (11 up, 2 down); PMID 21930913, 26414399, 16980307, 37448347, 18787186, 24560667, 34887361, 32802173 and 1 more
- VEGFA: ExTRI2, NTNU Curated (9 up, 3 down); PMID 22384192, 29574902, 36039087, 30347467, 16142327, 25761483, 31849924, 34776969 and 4 more
- VIPR2: ExTRI2; PMID 37549024
- WNT16: ExTRI2, TFactS (2 up, 0 down); PMID 17609436
- WNT4: ExTRI2, TFactS (2 up, 0 down); PMID 17609436
- ZC3H15: ExTRI2; PMID 37841640
- ZEB1: ExTRI2; PMID 31754475
- ZFP36: ExTRI2 (3 up, 0 down); PMID 36430156
- ZNF521: ExTRI2; PMID 28213137

Repressed targets (295):
- ABCC8: ExTRI2; PMID 28349071
- ABCG5 (ATP binding cassette subfamily G member 5): ExTRI2; PMID 18587407
- ABCG8: ExTRI2; PMID 18587407
- ACAT2: TFactS; PMID 16492665
- ACKR3: ExTRI2 (3 up, 2 down); PMID 20068066
- ACSL5: TFactS; PMID 16492665
- ACTA1: ExTRI2 (1 up, 5 down); PMID 33509264
- ADAM28: ExTRI2; PMID 28707394
- ADAMTS1: ExTRI2; PMID 25142777, 20665671
- ADM: ExTRI2, TFactS (1 up, 1 down); PMID 17254969, 27561725
- ADORA1: ExTRI2 (1 up, 2 down); PMID 35811051
- ADRA2A: ExTRI2; PMID 37549024
- ADRB3: ExTRI2, GEREDB, NTNU Curated (0 up, 3 down); PMID 18162510
- AICDA: ExTRI2, NTNU Curated (3 up, 2 down); PMID 18978794, 24552152, 31767615, 29541074
- AKT1S1 (AKT1 substrate 1): ExTRI2; PMID 25288788
- ALB: ExTRI2 (0 up, 4 down); PMID 26668316
- ALOX5: ExTRI2; PMID 32393635
- AMHR2: ExTRI2; PMID 30368511
- ANGPT1: ExTRI2; PMID 15132996
- ANGPTL2 (angiopoietin like 2): ExTRI2, NTNU Curated (6 up, 1 down); PMID 21501655
- ANXA2: ExTRI2; PMID 29217762
- ANXA3: ExTRI2; PMID 37832795
- APOA1: ExTRI2 (0 up, 6 down); PMID 27404023, 27896567
- APP: ExTRI2 (0 up, 4 down); PMID 32860886, 36892036
- AQP9: ExTRI2 (1 up, 3 down); PMID 25503267
- AR: ExTRI2, TRRUST (2 up, 18 down); PMID 19074551, 20930691, 22821817, 19826044, 19074897, 24948874, 23389878, 20623629 and 1 more
- AREG: ExTRI2 (1 up, 1 down); PMID 31844300, 37907924
- ARX: ExTRI2 (2 up, 3 down); PMID 31923647
- ASPM: TFactS; PMID 19896444
- ATF4: ExTRI2 (1 up, 1 down); PMID 32541947, 22298775
- ATG12: ExTRI2; PMID 19696026, 33146789, 38010098
- ATG14: ExTRI2 (0 up, 2 down); PMID 30689742
- B4GALT3: TFactS; PMID 18301748
- BACE1: ExTRI2 (0 up, 2 down); PMID 34688463, 36892036
- BCL2L1: ExTRI2, GEREDB, NTNU Curated (2 up, 2 down); PMID 15059979, 10871843, 24812285, 24977668
- BCL2L2: TFactS; PMID 15632117
- BCL6: ExTRI2 (0 up, 2 down); PMID 25692700, 35948398, 16943287
- BIRC3: TFactS; PMID 15632117
- BIRC5: ExTRI2, TFactS, NTNU Curated (0 up, 4 down); PMID 15632117, 19470765, 22468883, 31866378
- BMP4: ExTRI2, TFactS, NTNU Curated (2 up, 2 down); PMID 16100571, 15688035
- BMP7: ExTRI2; PMID 36060690
- BMPER: TFactS; PMID 17254969
- CASK: ExTRI2 (0 up, 2 down); PMID 25796372
- CAVIN2: TFactS; PMID 17254969
- CCNB1: ExTRI2, TFactS, DoRothEA_A (0 up, 3 down); PMID 17609436
- CCNB2: ExTRI2, TFactS, DoRothEA_A (0 up, 3 down); PMID 17609436
- CCND1: ExTRI2, TFactS, NTNU Curated, DoRothEA_A (9 up, 16 down); PMID 12391153, 22266855, 19938874, 27878235, 31217928, 31048182, 32884300, 36583693 and 21 more
- CCND2: ExTRI2, TFactS, NTNU Curated, DoRothEA_A (1 up, 6 down); PMID 12391153, 15613482, 27328024, 27572135, 29367756, 25330112, 16943287, 19837876
- CD24: ExTRI2 (0 up, 2 down); PMID 26935354
- CD274: ExTRI2 (1 up, 1 down); PMID 37099251, 35066108
- CDK1: ExTRI2, TFactS (0 up, 2 down); PMID 17609436
- CDK4: ExTRI2 (1 up, 2 down); PMID 31933751, 24914090, 22374674, 26199390
- CDK6: ExTRI2 (0 up, 3 down); PMID 29367756, 36755807, 31933751
- CDX2: ExTRI2; PMID 24730386
- CFLAR: TFactS; PMID 15632117
- CHGA: ExTRI2; PMID 7209183
- CIDEA: ExTRI2 (1 up, 1 down); PMID 21945815, 24415347
- CLDN3: ExTRI2; PMID 27119373
- CLDN5: ExTRI2, TFactS, Pavlidis2021 (5 up, 10 down); PMID 20100814, 18604199, 30574832, 24522189, 34874518, 35387719, 24028293, 25853911 and 5 more
- CLIC1: ExTRI2 (1 up, 1 down); PMID 11696581
- CNR1: ExTRI2, TFactS, NTNU Curated, DoRothEA_A (3 up, 5 down); PMID 16690806, 15688035, 17471488, 22037868, 19509271
- COL13A1: TFactS; PMID 16100571
- COL1A2: ExTRI2; PMID 29416678
- COL4A2: TFactS; PMID 20338229
- COX4I1: ExTRI2; PMID 26785133
- CPE: ExTRI2 (1 up, 1 down); PMID 19767734, 20615072
- CTLA4: ExTRI2, NTNU Curated; PMID 21167754, 32203908, 31849924
- CYP19A1: ExTRI2 (2 up, 3 down); PMID 31701078, 34417918
- CYP2E1: ExTRI2 (0 up, 2 down); PMID 23548611
- CYP7A1: ExTRI2, IntAct, GEREDB, NTNU Curated (4 up, 10 down); PMID 19237543, 19463968, 16885156, 21817852, 18511845, 35287950
- DCX: ExTRI2; PMID 17471488, 21382553
- DDAH1: ExTRI2 (0 up, 2 down); PMID 26226438, 37116560
- DDIT3: ExTRI2; PMID 16731820, 29448096
- DDT: ExTRI2; PMID 28445821
- DIO2: ExTRI2 (0 up, 4 down); PMID 26499800, 32439985
- DLL4: ExTRI2; PMID 28711779
- DSC3: ExTRI2; PMID 32694718
- DUSP4: TFactS, DoRothEA_A (0 up, 2 down); PMID 12351634
- EGR1: ExTRI2, TRRUST, GEREDB, NTNU Curated (1 up, 3 down); PMID 22865884, 18844239, 17986608
- EIF2AK1 (eukaryotic translation initiation factor 2 alpha kinase 1): ExTRI2 (0 up, 2 down); PMID 17218607
- ELK3: TFactS; PMID 16100571
- ELN: ExTRI2; PMID 25142777, 22236491
- ELOVL5: TFactS; PMID 16492665
- ELOVL6: TFactS; PMID 16492665
- ENTPD1: ExTRI2; PMID 36787763
- ERBB2: ExTRI2 (0 up, 2 down); PMID 26448177
- ERG: ExTRI2 (0 up, 2 down); PMID 31900915, 28986382
- ESR1: ExTRI2 (1 up, 1 down); PMID 11435445, 11353774
- F3: ExTRI2; PMID 32358666
- FABP4: ExTRI2, TRRUST, GEREDB, NTNU Curated (11 up, 2 down); PMID 20102700, 24939870, 35403271
- FBN1: TFactS; PMID 17254969
- FBP1 (fructose-bisphosphatase 1): ExTRI2; PMID 36646159
- FGF18: ExTRI2; PMID 25953896
- FGF2: ExTRI2; PMID 25010393, 32156832
- FGF21: ExTRI2 (2 up, 7 down); PMID 36640666, 35303074, 33761350, 20573950, 34010646
- FGF23: ExTRI2 (1 up, 1 down); PMID 29760049
- FGF5: ExTRI2; PMID 24730386
- FN1: ExTRI2 (0 up, 2 down); PMID 25288788, 26029993
- FOXC2: ExTRI2 (0 up, 2 down); PMID 37090551, 37767708
- FOXM1 (forkhead box M1): ExTRI2 (0 up, 2 down); PMID 23152492, 31437238
- FSHB (follicle stimulating hormone subunit beta): ExTRI2, TRRUST, SIGNOR, NTNU Curated (2 up, 31 down); PMID 24065703, 24437485, 25423188, 25635942, 23322722
- FZD1: ExTRI2; PMID 35296808
- FZD5: ExTRI2; PMID 32286278
- FZD7 (frizzled class receptor 7): ExTRI2; PMID 35296808
- G0S2: ExTRI2 (0 up, 2 down); PMID 33449950
- GABARAPL1: ExTRI2 (1 up, 1 down); PMID 19696026, 37380030, 37751890, 36336129, 36990368, 38010098
- GABRG2: NTNU Curated; PMID 16670091
- GATA4: ExTRI2; PMID 24730386
- GCG: ExTRI2, NTNU Curated (2 up, 3 down); PMID 17062568, 28881681, 34454092, 18162514, 33086869
- GCK: ExTRI2, TFactS, NTNU Curated (4 up, 9 down); PMID 16492665, 18805788, 19740748, 25576059, 29056338, 23147115, 19837876, 22809027
- GK: ExTRI2, SIGNOR, NTNU Curated (2 up, 5 down); PMID 18805788, 17317782, 19740748
- GLI1: ExTRI2; PMID 33288903
- GLUL: ExTRI2, NTNU Curated (7 up, 1 down); PMID 25074987
- GNRH1: ExTRI2 (0 up, 8 down); PMID 33165202, 32168098, 35234270
- GPAM: TFactS; PMID 16492665
- GPD2: TFactS; PMID 16492665
- GPX4: ExTRI2 (1 up, 2 down); PMID 36720852, 37550282, 36581217
- GSDMD (gasdermin D): ExTRI2 (1 up, 1 down); PMID 35847592, 36988259, 33463071
- GUCY1A1: ExTRI2; PMID 35089807
- GUCY1B1: ExTRI2; PMID 35089807
- GZMB: ExTRI2; PMID 29396710, 29191913
- HAS2: ExTRI2 (0 up, 2 down); PMID 28533273
- HEY1: ExTRI2; PMID 23645752
- HIF1A: ExTRI2 (1 up, 3 down); PMID 21696576, 25761483, 18845636
- HLA-C: ExTRI2 (1 up, 2 down); PMID 30926551, 16287709
- HNF4A: ExTRI2, GEREDB (2 up, 4 down); PMID 12519792, 34048961
- HNRNPF: ExTRI2; PMID 33391425
- IAPP: ExTRI2, NTNU Curated (0 up, 2 down); PMID 21251764
- ID1: TFactS; PMID 16100571
- IDE: ExTRI2; PMID 32191993
- IFNA1: ExTRI2; PMID 33492759
- IFNB1: ExTRI2 (1 up, 2 down); PMID 23532851, 25759027
- IFNG: ExTRI2 (0 up, 2 down); PMID 35873462, 23135404, 29339772
- IFT80: ExTRI2 (0 up, 4 down); PMID 37591875
- IGF1: ExTRI2 (1 up, 2 down); PMID 23152492, 30130150, 23614736
- IGF2 (insulin like growth factor 2): ExTRI2, GEREDB (0 up, 4 down); PMID 18079193, 18788888, 10935489
- IL15: ExTRI2; PMID 24670802
- IL17A: ExTRI2 (0 up, 2 down); PMID 31844089, 29339772, 28993609
- IL1R1: ExTRI2; PMID 27332731
- IL23R: ExTRI2 (0 up, 2 down); PMID 23467085, 35930633
- IL24: ExTRI2 (1 up, 3 down); PMID 37680459, 30190424
- INHA: ExTRI2; PMID 27328024
- INS: ExTRI2, NTNU Curated (3 up, 11 down); PMID 21335550, 22968147, 28349071, 21817126, 23249759, 25147338, 22301783, 20033803 and 4 more
- ITGA1: ExTRI2; PMID 37890685
- ITGA10 (integrin subunit alpha 10): ExTRI2; PMID 37890685
- ITGA6: ExTRI2; PMID 37890685
- ITGA7: ExTRI2; PMID 37890685
- ITGA8: ExTRI2; PMID 37890685
- ITGB6: ExTRI2 (0 up, 2 down); PMID 36299623
- JUNB: ExTRI2; PMID 30674954
- KCNJ11: ExTRI2; PMID 28349071
- KITLG: TFactS; PMID 19896444
- KLK3: ExTRI2 (0 up, 2 down); PMID 19826044, 19074551
- KRT19: ExTRI2, TFactS (0 up, 2 down); PMID 12351634, 36601379
- LAIR1: ExTRI2; PMID 32563267
- LCN2: ExTRI2; PMID 32901506, 32845875
- LEP: ExTRI2; PMID 22653058, 29300910
- LGALS9: ExTRI2; PMID 34581822
- LHB (luteinizing hormone subunit beta): ExTRI2, TRRUST, NTNU Curated (0 up, 7 down); PMID 22865884, 24065703
- LHCGR: ExTRI2 (0 up, 2 down); PMID 23754802, 28137614
- LOX: ExTRI2 (0 up, 3 down); PMID 33644883
- MAFB: ExTRI2; PMID 31001561
- MALAT1: ExTRI2 (1 up, 1 down); PMID 32708561, 28160461
- MAP1LC3B (microtubule associated protein 1 light chain 3 beta): ExTRI2 (1 up, 1 down); PMID 35014689, 28581446
- MAPT: ExTRI2; PMID 37489791
- MCL1: ExTRI2 (0 up, 3 down); PMID 36104628
- MCM5: ExTRI2, TFactS, DoRothEA_A (0 up, 3 down); PMID 17609436
- MDK: ExTRI2; PMID 25953896
- ME1: TFactS; PMID 16492665
- MEG3: ExTRI2; PMID 33061817
- MFN2: ExTRI2 (1 up, 1 down); PMID 26123583, 35413642
- MIR122: ExTRI2 (2 up, 2 down); PMID 29248466
- MIR145: ExTRI2; PMID 31219744
- MIR148A: ExTRI2 (1 up, 1 down); PMID 29475852
- MIR15B: ExTRI2; PMID 33519190
- MIR221: ExTRI2; PMID 29367756
- MIR31 (microRNA 31): ExTRI2; PMID 30574141
- MIR449A: ExTRI2 (1 up, 1 down); PMID 34737955
- MIR5188 (microRNA 5188): ExTRI2; PMID 32902145
- MIR95: ExTRI2; PMID 27984116
- MKI67: ExTRI2; PMID 31139183
- MLXIPL: ExTRI2 (1 up, 2 down); PMID 23056614, 32705195
- MMP1: ExTRI2, GEREDB (1 up, 1 down); PMID 19675556, 21670150
- MMP3: ExTRI2 (1 up, 1 down); PMID 26302720
- MMP7: ExTRI2 (0 up, 2 down); PMID 25008564
- MRTFA: TFactS; PMID 20338229
- MS4A1: ExTRI2 (1 up, 4 down); PMID 29721381, 32482755
- MSTN: ExTRI2, TFactS, NTNU Curated (5 up, 2 down); PMID 16885393, 33554779, 33034787, 17885675, 34510201
- MTOR: ExTRI2 (2 up, 2 down); PMID 29724916, 29966750, 30502001, 33965535, 18079193
- MYC: ExTRI2 (1 up, 4 down); PMID 28007786, 31217928, 25330112, 24977668, 26751215, 32279994, 38051377, 30559384 and 2 more
- MYF6: ExTRI2; PMID 12561432
- MYH9: ExTRI2 (0 up, 2 down); PMID 31754475
- MYOD1: ExTRI2, GEREDB, NTNU Curated (4 up, 4 down); PMID 17717603, 17922034, 23645752, 20663909, 16142327, 21387829, 17885675, 10557309 and 1 more
- MYOG: ExTRI2, NTNU Curated (6 up, 8 down); PMID 17922034, 22710712, 16964289, 16142327, 34552155, 21387829, 24577092, 10557309 and 2 more
- NAMPT: ExTRI2 (1 up, 2 down); PMID 30799084, 35679032
- NEK2: ExTRI2, TFactS (0 up, 2 down); PMID 17609436
- NEK7: ExTRI2 (2 up, 1 down); PMID 33288903
- NEUROG3: ExTRI2, TRRUST (0 up, 7 down); PMID 20033803, 28349071, 32179491, 36117550, 7209183, 25784544, 32783937, 30975975
- NFATC3: ExTRI2 (0 up, 3 down); PMID 31571030, 34845564
- NFKB1: ExTRI2; PMID 21940942
- NKX3-1: ExTRI2, GEREDB (1 up, 1 down); PMID 19826044
- NLRP3: ExTRI2 (5 up, 3 down); PMID 37692952, 33078829, 33288903, 37160715
- NOTCH1 (notch receptor 1): ExTRI2; PMID 25010393, 36932920
- NOX4: ExTRI2 (2 up, 2 down); PMID 33955666, 33539225, 27547294
- NPRL2: ExTRI2 (0 up, 2 down); PMID 34459063
- NR2F2: ExTRI2, GEREDB (0 up, 4 down); PMID 18765640
- NR3C1: ExTRI2 (0 up, 2 down); PMID 28733598, 11353774
- NR5A1: ExTRI2; PMID 22653058, 29567944
- NRF1 (nuclear respiratory factor 1): ExTRI2 (1 up, 1 down); PMID 26123583, 31026811
- NUP62: ExTRI2; PMID 31330080
- OSTN: ExTRI2, TFactS, NTNU Curated (0 up, 9 down); PMID 17950246, 26828268, 34260913, 34135313
- PAX5: ExTRI2 (1 up, 1 down); PMID 29358580, 26628372
- PAX7: ExTRI2; PMID 15184910
- PBX1: TFactS; PMID 17254969
- PCNA: ExTRI2 (0 up, 3 down); PMID 27329843, 37144504, 31933970
- PDC (phosducin): ExTRI2; PMID 34827089
- PDHX: SIGNOR (0 up, 3 down); PMID 12488434
- PDK1: ExTRI2; PMID 33108705
- PDP1 (pyruvate dehydrogenase phosphatase catalytic subunit 1): ExTRI2 (0 up, 2 down); PMID 25612477, 23247844
- PDX1: ExTRI2, GOA, NTNU Curated (4 up, 21 down); PMID 12219087, 12488434, 17510498, 21335550, 21533167, 37712417, 23788637, 35802167 and 15 more
- PGRMC1: ExTRI2; PMID 37973216
- PHLPP1: TFactS; PMID 20338229
- PIGQ: TFactS; PMID 16492665
- PIN1 (peptidylprolyl cis/trans isomerase, NIMA-interacting 1): ExTRI2 (1 up, 1 down); PMID 37300758
- PKLR: TFactS, NTNU Curated (0 up, 2 down); PMID 16492665, 23056614
- PKM: ExTRI2; PMID 28981396
- POMC: ExTRI2, SIGNOR, GEREDB, NTNU Curated (8 up, 25 down); PMID 28270795, 16783365, 19049975, 23370526, 20103739, 34767244, 25510553, 25549049 and 15 more
- PPARG (peroxisome proliferator activated receptor gamma): ExTRI2, SIGNOR, GEREDB, NTNU Curated, DoRothEA_A (11 up, 19 down); PMID 16670091, 19289458, 30376839, 31246177, 29484120, 33677938, 33449950, 36892036 and 14 more
- PPARGC1B: ExTRI2, GEREDB, NTNU Curated (2 up, 6 down); PMID 18162510, 16997836, 32433820
- PPP2R1A: ExTRI2 (0 up, 2 down); PMID 29861864
- PRDM1: ExTRI2 (1 up, 5 down); PMID 35322189, 33931442, 34852224
- PRDX4: TFactS; PMID 18301748
- PROS1 (protein S): ExTRI2; PMID 31111330
- PTGS1: ExTRI2; PMID 26785133
- RB1: ExTRI2; PMID 24274149
- RETN: ExTRI2, NTNU Curated, Pavlidis2021 (13 up, 1 down); PMID 24291305, 29554499
- RETNLB: ExTRI2; PMID 18832447
- RFC2: ExTRI2 (1 up, 1 down); PMID 33987390
- RHOA (ras homolog family member A): ExTRI2; PMID 23241886
- RIPK3: ExTRI2 (2 up, 1 down); PMID 33288903
- RPIA: TFactS; PMID 16492665
- RPTOR: ExTRI2 (1 up, 1 down); PMID 29724916, 18079193
- RTKN2: ExTRI2; PMID 29066835
- SCD: TFactS; PMID 16492665
- SCN4A: ExTRI2; PMID 23804205
- SCN5A: ExTRI2, NTNU Curated (1 up, 6 down); PMID 22400069, 24956219, 25781322, 23393573
- SCNN1A: ExTRI2 (0 up, 4 down); PMID 26272921
- SELP: ExTRI2; PMID 31450612
- SEMA3F: TFactS; PMID 16100571
- SERPINA4: ExTRI2, GEREDB (0 up, 5 down); PMID 20081110, 29387292
- SGMS1: ExTRI2 (0 up, 2 down); PMID 34278704
- SIRT3: ExTRI2; PMID 38150004
- SLC2A2: ExTRI2 (0 up, 3 down); PMID 28349071, 35313683, 27457971
- SMAD3: ExTRI2 (1 up, 1 down); PMID 37156218, 8265615
- SMAD7: ExTRI2; PMID 26029993
- SNAI1: ExTRI2 (1 up, 1 down); PMID 33288903
- SOD3: ExTRI2 (1 up, 1 down); PMID 35271779
- SOX10: ExTRI2 (3 up, 1 down); PMID 34385359
- SP7: ExTRI2 (2 up, 2 down); PMID 29213293, 31781234, 30025894, 29080745
- SPRY2: ExTRI2, TFactS (1 up, 2 down); PMID 17254969, 35297995
- SPRY4: ExTRI2 (0 up, 3 down); PMID 35297995
- SQLE: TFactS; PMID 16492665
- SREBF1: ExTRI2, TFactS, GEREDB, NTNU Curated, Pavlidis2021 (7 up, 31 down); PMID 16492665, 20868688, 18202130, 24478438, 22511764, 33054209, 19285015, 28356952 and 5 more
- SREBF2: ExTRI2 (3 up, 4 down); PMID 29446047, 6555072, 28395113, 23480676, 30559440, 20573950, 24331693
- SRF: ExTRI2; PMID 33509264
- STAMBP: ExTRI2; PMID 19767734
- STAT1: ExTRI2 (0 up, 2 down); PMID 37850815, 31629675
- STIP1: ExTRI2; PMID 33727534
- STUB1: ExTRI2; PMID 33727534
- TAT: ExTRI2 (2 up, 2 down); PMID 28699853, 33461468
- TBX21: ExTRI2 (2 up, 5 down); PMID 31560810, 32406817, 30998985, 25769609, 26787462, 29809146, 31030593
- TBX5 (T-box transcription factor 5): ExTRI2; PMID 24730386
- TERC: ExTRI2; PMID 35323972
- TFAM: ExTRI2; PMID 31026811
- TH: ExTRI2 (0 up, 4 down); PMID 30500562, 27681312
- TIMP1: ExTRI2; PMID 23250987
- TIMP3: ExTRI2, TFactS, GEREDB, NTNU Curated, DoRothEA_A (3 up, 6 down); PMID 16690806, 16614392
- TKT: TFactS; PMID 16492665
- TNFRSF11B (TNF receptor superfamily member 11b): ExTRI2 (2 up, 1 down); PMID 23500899
- TNFSF11: ExTRI2 (1 up, 1 down); PMID 31886284, 30279162, 23500899
- TP53: ExTRI2, TFactS (3 up, 5 down); PMID 15632117, 35868560, 32655803, 36945409, 21196578, 37205449, 33718673
- TRIB3: ExTRI2; PMID 17303659
- TRIM27: ExTRI2; PMID 36775373
- TSC2: ExTRI2; PMID 17077083
- TSC22D1: TFactS; PMID 17254969
- TWIST1: ExTRI2, NTNU Curated; PMID 24865426, 33772986
- TWIST2: ExTRI2; PMID 31648561
- TXN: ExTRI2 (2 up, 1 down); PMID 30962862, 19254690
- UBE3A: ExTRI2; PMID 29217762
- VASP: TFactS; PMID 16100571
- VIM: ExTRI2 (0 up, 2 down); PMID 30001537
- VWF: ExTRI2; PMID 31450612, 29233846
- WNT5A: ExTRI2 (1 up, 1 down); PMID 30206971, 37903673, 33167868
- WT1: ExTRI2; PMID 12799191
- XAF1: ExTRI2; PMID 37384528

Targets with no sign in the literature, given a positive sign by the database's default rules (104):
- JARID2 (jumonji and AT-rich interaction domain containing 2): ExTRI2; PMID 23435416
- CRMP1 (collapsin response mediator protein 1): ExTRI2; PMID 26483700
- HES1 (hes family bHLH transcription factor 1): ExTRI2; PMID 24797362
- KLF15 (KLF transcription factor 15): ExTRI2; PMID 36932920
- CTNNB1 (catenin beta 1): ExTRI2; PMID 37850815
- BDNF (brain derived neurotrophic factor): ExTRI2; PMID 36039087
- TNNT1 (troponin T1, slow skeletal type): ExTRI2; PMID 17850769
- CD86 (CD86 molecule): ExTRI2; PMID 31586401
- ST3GAL6 (ST3 beta-galactoside alpha-2,3-sialyltransferase 6): ExTRI2; PMID 30613961
- LRPPRC (leucine rich pentatricopeptide repeat containing): ExTRI2; PMID 6551107
- LINC00598 (long independently transcribed non-coding RNA 598): ExTRI2; PMID 27572135
- IL2RB (interleukin 2 receptor subunit beta): ExTRI2; PMID 35757763
- SLC43A1 (solute carrier family 43 member 1): ExTRI2; PMID 35061305
- DIO3 (iodothyronine deiodinase 3): ExTRI2; PMID 32439985
- PGP (phosphoglycolate phosphatase): ExTRI2; PMID 24268349
- MAF1 (MAF1 negative regulator of RNA polymerase III): ExTRI2; PMID 25502566
- PC (pyruvate carboxylase): ExTRI2; PMID 23788637
- DGKA (diacylglycerol kinase alpha): ExTRI2, NTNU Curated; PMID 22890845
- GPX2 (glutathione peroxidase 2): ExTRI2; PMID 31849924
- GIPR (gastric inhibitory polypeptide receptor): ExTRI2; PMID 23788637
- EOMES (eomesodermin): ExTRI2; PMID 29396710
- FST (follistatin): ExTRI2; PMID 36906067
- CYP1A1 (cytochrome P450 family 1 subfamily A member 1): ExTRI2, NTNU Curated; PMID 21817852
- ICOS (inducible T cell costimulator): ExTRI2; PMID 30258434
- CHFR (checkpoint with forkhead and ring finger domains): ExTRI2; PMID 37852964
- WTAP (WT1 associated protein): ExTRI2; PMID 27430156
- RNF152 (ring finger protein 152): ExTRI2; PMID 33602225
- DYRK1A (dual specificity tyrosine phosphorylation regulated kinase 1A): ExTRI2; PMID 17294446
- MIR222 (microRNA 222): ExTRI2; PMID 27746366
- HOXA11 (homeobox A11): ExTRI2; PMID 27239043
- YBX1 (Y-box binding protein 1): ExTRI2; PMID 6551107
- ALPI (alkaline phosphatase, intestinal): DoRothEA_A
- LAMB1 (laminin subunit beta 1): ExTRI2; PMID 16690806
- RAC1 (Rac family small GTPase 1): ExTRI2; PMID 16381018
- GFPT2 (glutamine--fructose-6-phosphate transaminase 2): ExTRI2; PMID 32978282
- ADH7 (alcohol dehydrogenase 7 (class IV), mu or sigma polypeptide): ExTRI2; PMID 25627686
- DCSTAMP (dendrocyte expressed seven transmembrane protein): ExTRI2; PMID 25694609
- FAM193B (family with sequence similarity 193 member B): ExTRI2; PMID 21177767
- HES3 (hes family bHLH transcription factor 3): ExTRI2; PMID 29869612
- AVEN (apoptosis and caspase activation inhibitor): ExTRI2; PMID 28283017
- FYN (FYN proto-oncogene, Src family tyrosine kinase): ExTRI2; PMID 27349276
- PRDX2 (peroxiredoxin 2): ExTRI2; PMID 37223090
- BAG6 (BAG cochaperone 6): ExTRI2; PMID 32991875
- CD19 (CD19 molecule): ExTRI2; PMID 36637517
- CA2 (carbonic anhydrase 2): TFactS; PMID 16492665
- FRZB (frizzled related protein): ExTRI2; PMID 26071485
- EPHA4 (EPH receptor A4): ExTRI2, NTNU Curated; PMID 15688035
- POPDC1 (popeye domain cAMP effector 1): ExTRI2; PMID 11863357
- IGFBP2 (insulin like growth factor binding protein 2): ExTRI2; PMID 16381018, 21924226
- STARD10 (StAR related lipid transfer domain containing 10): ExTRI2; PMID 15704244
- FANCD2 (FA complementation group D2): ExTRI2; PMID 24787670
- MYF5 (myogenic factor 5): ExTRI2; PMID 20663909, 16142327
- ITGB2 (integrin subunit beta 2): ExTRI2; PMID 31849924
- NLK (nemo like kinase): TRRUST; PMID 23144700
- FOXA1 (forkhead box A1): ExTRI2; PMID 25071007
- PCSK9 (proprotein convertase subtilisin/kexin type 9): ExTRI2; PMID 37410029
- N4BP2L1 (NEDD4 binding protein 2 like 1): ExTRI2; PMID 34197691
- CXCR5 (C-X-C motif chemokine receptor 5): ExTRI2; PMID 31586401
- CHAC1 (ChaC glutathione specific gamma-glutamylcyclotransferase 1): ExTRI2; PMID 35061305
- EPHA2 (EPH receptor A2): ExTRI2, NTNU Curated; PMID 15688035
- NKX6-1 (NK6 homeobox 1): ExTRI2, TRRUST; PMID 20033803
- TNFSF13B (TNF superfamily member 13b): ExTRI2; PMID 31849924
- CFL1 (cofilin 1): ExTRI2; PMID 16381018
- ROCK1 (Rho associated coiled-coil containing protein kinase 1): ExTRI2; PMID 29654945, 37244125
- CYGB (cytoglobin): ExTRI2; PMID 31849924
- CPEB3 (cytoplasmic polyadenylation element binding protein 3): ExTRI2; PMID 35805200
- TFAP2B (transcription factor AP-2 beta): ExTRI2; PMID 17525748
- SCP2 (sterol carrier protein 2): DoRothEA_A
- KRT20 (keratin 20): ExTRI2; PMID 31669559
- HSP90AB1 (heat shock protein 90 alpha family class B member 1): ExTRI2; PMID 10554324
- NRCAM (neuronal cell adhesion molecule): ExTRI2; PMID 17471488
- JAKMIP2 (janus kinase and microtubule interacting protein 2): ExTRI2; PMID 17471488
- MTDH (metadherin): ExTRI2; PMID 36348199
- KL (klotho): ExTRI2; PMID 36815256
- ABAT (4-aminobutyrate aminotransferase): ExTRI2; PMID 17471488
- KEAP1 (kelch like ECH associated protein 1): ExTRI2; PMID 35124564
- ATG2B (autophagy related 2B): ExTRI2; PMID 24792437
- EN2 (engrailed homeobox 2): ExTRI2; PMID 11863357
- ZEB2 (zinc finger E-box binding homeobox 2): ExTRI2; PMID 27924058
- SPON2 (spondin 2): ExTRI2; PMID 25751394
- MMP20 (matrix metallopeptidase 20): ExTRI2; PMID 29633120
- TLR2 (toll like receptor 2): ExTRI2; PMID 31849924, 26924010
- PTN (pleiotrophin): ExTRI2; PMID 24348888
- CEBPD (CCAAT enhancer binding protein delta): ExTRI2; PMID 35061305, 19585174
- CD83 (CD83 molecule): ExTRI2; PMID 31586401
- ANKRD36B (ankyrin repeat domain 36B): ExTRI2; PMID 1885156
- PRKCG (protein kinase C gamma): ExTRI2; PMID 6551107
- FOSL2 (FOS like 2, AP-1 transcription factor subunit): ExTRI2; PMID 8090676
- FAT1 (FAT atypical cadherin 1): ExTRI2; PMID 11863357
- ASS1 (argininosuccinate synthase 1): ExTRI2; PMID 17471488
- CD52 (CD52 molecule): ExTRI2; PMID 25330112
- XBP1 (X-box binding protein 1): ExTRI2; PMID 36932920
- NT5E (5'-nucleotidase ecto): ExTRI2; PMID 33463071, 31275306
- LYPLAL1 (lysophospholipase like 1): ExTRI2; PMID 38111678
- NFATC1 (nuclear factor of activated T cells 1): ExTRI2; PMID 25694609
- MYH6 (myosin heavy chain 6): ExTRI2; PMID 29331478
- CDH3 (cadherin 3): ExTRI2, NTNU Curated; PMID 22710718
- SESN1 (sestrin 1): ExTRI2; PMID 35061305
- PTPRB (protein tyrosine phosphatase receptor type B): ExTRI2; PMID 29233846
- TGFA (transforming growth factor alpha): ExTRI2; PMID 11863357
- CCR5 (C-C motif chemokine receptor 5): ExTRI2; PMID 25330112
- ELAVL4 (ELAV like RNA binding protein 4): ExTRI2; PMID 35843356
- ITM2A (integral membrane protein 2A): ExTRI2; PMID 11863357
- DBH (dopamine beta-hydroxylase): ExTRI2; PMID 25353004
